Putative in Salmonella enterica subsp. enterica serovar Typhimurium str. LT2
Subsystem of OptFlux repository model iRR1083, a genome-scale metabolic model of Salmonella enterica subsp. enterica serovar Typhimurium str. LT2. It holds 2 reactions and 2 genes.

1. N acetyl D mannosamine kinase, EC 2.7.1.60
   N Acetyl D mannosamine + ATP → N Acetyl D mannosamine 6 phosphate + ADP + H  (cytosol)
   Genes: nanK

2. N acetylmannosamine 6 phosphate epimerase, EC 5.1.3.9
   N Acetyl D mannosamine 6 phosphate ⇌ N Acetyl D glucosamine 6 phosphate  (cytosol)
   Genes: nanE